# myo-inositol:oxygen oxidoreductase
KEGG reaction R01184

## Equation
myo-Inositol + Oxygen <=> D-Glucuronate + H2O

## Compounds
* H2O (C00001, H2O)
* Oxygen (C00007, O2)
* myo-Inositol (C00137, C6H12O6)
* D-Glucuronate (C00191, C6H10O7)

## Substrate-product pairs
* myo-Inositol / D-Glucuronate (RC00465)

## Pathways
* Ascorbate and aldarate metabolism (map00053)
* Inositol phosphate metabolism (map00562)
* Metabolic pathways (map01100)
* Biosynthesis of nucleotide sugars (map01250)

## Modules
* UDP-GlcA biosynthesis, myo-inositol => GlcA => UDP-GlcA (M00994)

## Enzymes
* 2.1.1.1 nicotinamide N-methyltransferase (EC 1.13.99.1)

## Orthologs
* inositol oxygenase (MIOX, K00469): human MIOX; Arabidopsis MIOX1, MIOX2, MIOX4, MIOX5

## Cross-references
* RHEA: 23699
